ModelSEED biochemistry: compounds

N-hexadecanoylsphinga-(4E,8E)-dienine (cpd39149): formula C34H65NO3, charge 0; SMILES CCCCCCCCC/C=C/CC/C=C/[C@@H](O)[C@H](CO)NC(=O)CCCCCCCCCCCCCCC; InChIKey GMWIWVUTMCBDSP-ILAZMTIGSA-N; synonyms (2S,3S,4E,8E)-N-hexadecanoyl-2-amino-1,3-octadeca-4,8-dienediol; ChEBI 157623; reaction: Palmitoyl-CoA + 4,8-sphingadienine <=> CoA + H+ + N-hexadecanoylsphinga-(4E,8E)-dienine (rxn55907)
N-hexadecanoylsphinga-(4E,8Z)-dienine (cpd39150): formula C34H65NO3, charge 0; SMILES CCCCCCCCC/C=C\CC/C=C/[C@@H](O)[C@H](CO)NC(=O)CCCCCCCCCCCCCCC; InChIKey GMWIWVUTMCBDSP-JXXPSAROSA-N; synonyms (2S,3S,4E,8Z)-N-hexadecanoyl-2-amino-1,3-octadeca-4,8-dienediol; ChEBI 157624; reaction: Palmitoyl-CoA + sphinga-(4E,8Z)-dienine <=> CoA + H+ + N-hexadecanoylsphinga-(4E,8Z)-dienine (rxn55908)
N-tetracosanoylsphinga-(4E,8Z)-dienine (cpd39151): formula C42H81NO3, charge 0; SMILES CCCCCCCCC/C=C\CC/C=C/[C@@H](O)[C@H](CO)NC(=O)CCCCCCCCCCCCCCCCCCCCCCC; InChIKey ZCUCZYYSYGKQQV-PZYFEVQHSA-N; synonyms (2S,3S,4E,8Z)-N-tetracosanoyl-2-amino-1,3-octadeca-4,8-dienediol; ChEBI 157626; reaction: Lignoceroyl-CoA + sphinga-(4E,8Z)-dienine <=> CoA + H+ + N-tetracosanoylsphinga-(4E,8Z)-dienine (rxn55909)
N-tetracosanoylsphinga-(4E,8E)-dienine (cpd39152): formula C42H81NO3, charge 0; SMILES CCCCCCCCC/C=C/CC/C=C/[C@@H](O)[C@H](CO)NC(=O)CCCCCCCCCCCCCCCCCCCCCCC; InChIKey ZCUCZYYSYGKQQV-VQHFJEIZSA-N; synonyms (2S,3S,4E,8E)-N-tetracosanoyl-2-amino-1,3-octadeca-4,8-dienediol; ChEBI 157628; reaction: Lignoceroyl-CoA + 4,8-sphingadienine <=> CoA + H+ + N-tetracosanoylsphinga-(4E,8E)-dienine (rxn55911)
N-(28-hydroxyoctacosanoyl)-sphing-4-enine (cpd39153): formula C46H91NO4, charge 0; SMILES CCCCCCCCCCCCC/C=C/[C@@H](O)[C@H](CO)NC(=O)CCCCCCCCCCCCCCCCCCCCCCCCCCCO; InChIKey BYBVAXYUPPNNKR-SVYKYBGCSA-N; synonyms N-(omega-hydroxyoctacosanoyl)sphing-4E-enine; ChEBI 157643; reaction: a (9Z,12Z)-octadecadienoyl-containing triacyl-sn-glycerol + N-(28-hydroxyoctacosanoyl)-sphing-4-enine <=> Diacylglycerides + N-(28-(9Z,12Z-octadecadienoyloxy)-octacosanoyl)-sphing-4-enine (rxn55914)
N-(32-hydroxydotriacontanoyl)-sphing-4-enine (cpd39154): formula C50H99NO4, charge 0; SMILES CCCCCCCCCCCCC/C=C/[C@@H](O)[C@H](CO)NC(=O)CCCCCCCCCCCCCCCCCCCCCCCCCCCCCCCO; InChIKey KTUFFKGQVWCEJY-FUEXHLDUSA-N; synonyms N-(omega-hydroxydotriacontanoyl)sphing-4E-enine; ChEBI 157644; reaction: a (9Z,12Z)-octadecadienoyl-containing triacyl-sn-glycerol + N-(32-hydroxydotriacontanoyl)-sphing-4-enine <=> Diacylglycerides + N-(32-(9Z,12Z-octadecadienoyloxy)-dotricontanoyl)-sphing-4-enine (rxn55915)
N-(32-hydroxydotriacontenoyl)-sphing-4-enine (cpd39155): formula C20H39NO4R, charge 0; SMILES CCCCCCCCCCCCC/C=C/[C@@H](O)[C@H](CO)NC(=O)*CO; synonyms N-(omega-hydroxydotriacontenoyl)sphing-4E-enine; an N-(32-hydroxydotriacontenoyl)-sphing-4-enine; ChEBI 157645; reaction: a (9Z,12Z)-octadecadienoyl-containing triacyl-sn-glycerol + N-(32-hydroxydotriacontenoyl)-sphing-4-enine <=> Diacylglycerides + an N-(32-(9Z,12Z-octadecadienoyloxy)-dotriacontenoyl)-sphing-4-enine (rxn55919)
an N-(34-hydroxytetratriacontenoyl)-sphing-4-enine (cpd39156): formula C20H39NO4R, charge 0; SMILES CCCCCCCCCCCCC/C=C/[C@@H](O)[C@H](CO)NC(=O)*CO; synonyms N-(omega-hydroxytetratriacontenoyl)sphing-4E-enine; ChEBI 157646; reaction: a (9Z,12Z)-octadecadienoyl-containing triacyl-sn-glycerol + an N-(34-hydroxytetratriacontenoyl)-sphing-4-enine <=> Diacylglycerides + an N-(34-(9Z,12Z-octadecadienoyloxy)-tetratriacontenoyl)-sphing-4-enine (rxn55920)
an N-(34-hydroxytetratriacontadienoyl)-sphing-4-enine (cpd39157): formula C20H39NO4R, charge 0; SMILES CCCCCCCCCCCCC/C=C/[C@@H](O)[C@H](CO)NC(=O)*CO; synonyms N-(omega-hydroxytetratriacontadienoyl)sphing-4E-enine; ChEBI 157647; reaction: a (9Z,12Z)-octadecadienoyl-containing triacyl-sn-glycerol + an N-(34-hydroxytetratriacontadienoyl)-sphing-4-enine <=> Diacylglycerides + an N-(34-(9Z,12Z-octadecadienoyloxy)-tetratriacontadienoyl)-sphing-4-enine (rxn55921)
an N-(36-hydroxyhexatriacontenoyl)-sphing-4-enine (cpd39158): formula C20H39NO4R, charge 0; SMILES CCCCCCCCCCCCC/C=C/[C@@H](O)[C@H](CO)NC(=O)*CO; synonyms N-(omega-hydroxyhexatriacontenoyl)sphing-4E-enine; ChEBI 157648; reaction: a (9Z,12Z)-octadecadienoyl-containing triacyl-sn-glycerol + an N-(36-hydroxyhexatriacontenoyl)-sphing-4-enine <=> Diacylglycerides + an N-(36-(9Z,12Z-octadecadienoyloxy)-hexatriacontenoyl)-sphing-4-enine (rxn55922)
an N-(36-hydroxyhexatriacontadienoyl)-sphing-4-enine (cpd39159): formula C20H39NO4R, charge 0; SMILES CCCCCCCCCCCCC/C=C/[C@@H](O)[C@H](CO)NC(=O)*CO; synonyms N-(omega-hydroxyhexatriacontadienoyl)-sphing-4E-enine; ChEBI 157649; reaction: a (9Z,12Z)-octadecadienoyl-containing triacyl-sn-glycerol + an N-(36-hydroxyhexatriacontadienoyl)-sphing-4-enine <=> Diacylglycerides + an N-(36-(9Z,12Z-octadecadienoyloxy)-hexatriacontadienoyl)-sphing-4-enine (rxn55923)
an N-(38-hydroxyoctatriacontenoyl)-sphing-4-enine (cpd39160): formula C20H39NO4R, charge 0; SMILES CCCCCCCCCCCCC/C=C/[C@@H](O)[C@H](CO)NC(=O)*CO; synonyms N-(omega-hydroxyoctatriacontenoyl)-sphing-4E-enine; ChEBI 157650; reaction: a (9Z,12Z)-octadecadienoyl-containing triacyl-sn-glycerol + an N-(38-hydroxyoctatriacontenoyl)-sphing-4-enine <=> Diacylglycerides + an N-(38-(9Z,12Z-octadecadienoyloxy)-octatriacontenoyl)-sphing-4-enine (rxn55924)
N-(28-(9Z,12Z-octadecadienoyloxy)-octacosanoyl)-sphing-4-enine (cpd39161): formula C64H121NO5, charge 0; SMILES CCCCC/C=C\C/C=C\CCCCCCCC(=O)OCCCCCCCCCCCCCCCCCCCCCCCCCCCC(=O)N[C@@H](CO)[C@H](O)/C=C/CCCCCCCCCCCCC; InChIKey JXMILGVWFPPHGA-NWVYCAGWSA-N; synonyms N-(omega-linoleoyloxyoctacosanoyl)sphing-4E-enine; ChEBI 157652; reaction: a (9Z,12Z)-octadecadienoyl-containing triacyl-sn-glycerol + N-(28-hydroxyoctacosanoyl)-sphing-4-enine <=> Diacylglycerides + N-(28-(9Z,12Z-octadecadienoyloxy)-octacosanoyl)-sphing-4-enine (rxn55914)
N-(32-(9Z,12Z-octadecadienoyloxy)-dotricontanoyl)-sphing-4-enine (cpd39162): formula C68H129NO5, charge 0; SMILES CCCCC/C=C\C/C=C\CCCCCCCC(=O)OCCCCCCCCCCCCCCCCCCCCCCCCCCCCCCCC(=O)N[C@@H](CO)[C@H](O)/C=C/CCCCCCCCCCCCC; InChIKey NKZDGPMKCOVGRH-ARKMRHPDSA-N; synonyms N-(omega-(9Z,12Z-octadecadienoyloxy)-dotricontanoyl)-sphing-4E-enine; ChEBI 157653; reaction: a (9Z,12Z)-octadecadienoyl-containing triacyl-sn-glycerol + N-(32-hydroxydotriacontanoyl)-sphing-4-enine <=> Diacylglycerides + N-(32-(9Z,12Z-octadecadienoyloxy)-dotricontanoyl)-sphing-4-enine (rxn55915)
an N-(34-(9Z,12Z-octadecadienoyloxy)-tetratriacontenoyl)-sphing-4-enine (cpd39164): formula C37H67NO5R, charge 0; SMILES CCCCC/C=C\C/C=C\CCCCCCCC(=O)OC*C(=O)N[C@@H](CO)[C@H](O)/C=C/CCCCCCCCCCCC; synonyms N-(omega-linoleoyloxy-tetratriacontenoyl)sphing-4E-enine; ChEBI 157656; reaction: a (9Z,12Z)-octadecadienoyl-containing triacyl-sn-glycerol + an N-(34-hydroxytetratriacontenoyl)-sphing-4-enine <=> Diacylglycerides + an N-(34-(9Z,12Z-octadecadienoyloxy)-tetratriacontenoyl)-sphing-4-enine (rxn55920)
an N-(32-(9Z,12Z-octadecadienoyloxy)-dotriacontenoyl)-sphing-4-enine (cpd39165): formula C37H67NO5R, charge 0; SMILES CCCCC/C=C\C/C=C\CCCCCCCC(=O)OC*C(=O)N[C@@H](CO)[C@H](O)/C=C/CCCCCCCCCCCC; synonyms N-(omega-linoleoyloxy-dotriacontenoyl)sphing-4E-enine; ChEBI 157657; reaction: a (9Z,12Z)-octadecadienoyl-containing triacyl-sn-glycerol + N-(32-hydroxydotriacontenoyl)-sphing-4-enine <=> Diacylglycerides + an N-(32-(9Z,12Z-octadecadienoyloxy)-dotriacontenoyl)-sphing-4-enine (rxn55919)
an N-(34-(9Z,12Z-octadecadienoyloxy)-tetratriacontadienoyl)-sphing-4-enine (cpd39166): formula C37H67NO5R, charge 0; SMILES CCCCC/C=C\C/C=C\CCCCCCCC(=O)OC*C(=O)N[C@@H](CO)[C@H](O)/C=C/CCCCCCCCCCCC; synonyms N-(omega-linoleoyloxy-tetratriacontadienoyl)sphing-4E-enine; ChEBI 157658; reaction: a (9Z,12Z)-octadecadienoyl-containing triacyl-sn-glycerol + an N-(34-hydroxytetratriacontadienoyl)-sphing-4-enine <=> Diacylglycerides + an N-(34-(9Z,12Z-octadecadienoyloxy)-tetratriacontadienoyl)-sphing-4-enine (rxn55921)
an N-(36-(9Z,12Z-octadecadienoyloxy)-hexatriacontenoyl)-sphing-4-enine (cpd39167): formula C37H67NO5R, charge 0; SMILES CCCCC/C=C\C/C=C\CCCCCCCC(=O)OC*C(=O)N[C@@H](CO)[C@H](O)/C=C/CCCCCCCCCCCC; synonyms N-(omega-linoleoyloxy-hexatriacontenoyl)sphing-4E-enine; ChEBI 157659; reaction: a (9Z,12Z)-octadecadienoyl-containing triacyl-sn-glycerol + an N-(36-hydroxyhexatriacontenoyl)-sphing-4-enine <=> Diacylglycerides + an N-(36-(9Z,12Z-octadecadienoyloxy)-hexatriacontenoyl)-sphing-4-enine (rxn55922)
an N-(36-(9Z,12Z-octadecadienoyloxy)-hexatriacontadienoyl)-sphing-4-enine (cpd39168): formula C37H67NO5R, charge 0; SMILES CCCCC/C=C\C/C=C\CCCCCCCC(=O)OC*C(=O)N[C@@H](CO)[C@H](O)/C=C/CCCCCCCCCCCC; synonyms N-(omega-linoleoyloxy-hexatriacontadienoyl)sphing-4E-enine; ChEBI 157660; reaction: a (9Z,12Z)-octadecadienoyl-containing triacyl-sn-glycerol + an N-(36-hydroxyhexatriacontadienoyl)-sphing-4-enine <=> Diacylglycerides + an N-(36-(9Z,12Z-octadecadienoyloxy)-hexatriacontadienoyl)-sphing-4-enine (rxn55923)
an N-(38-(9Z,12Z-octadecadienoyloxy)-octatriacontenoyl)-sphing-4-enine (cpd39169): formula C37H67NO5R, charge 0; SMILES CCCCC/C=C\C/C=C\CCCCCCCC(=O)OC*C(=O)N[C@@H](CO)[C@H](O)/C=C/CCCCCCCCCCCC; synonyms N-(omega-linoleoyloxy-octatriacontenoyl)sphing-4E-enine; ChEBI 157661; reaction: a (9Z,12Z)-octadecadienoyl-containing triacyl-sn-glycerol + an N-(38-hydroxyoctatriacontenoyl)-sphing-4-enine <=> Diacylglycerides + an N-(38-(9Z,12Z-octadecadienoyloxy)-octatriacontenoyl)-sphing-4-enine (rxn55924)
an N-(omega-(9Z,12Z-octadecadienoyloxy)-ultra-long chain fatty acyl)-sphing-4-enine (cpd39170): formula C38H69NO5R, charge 0; SMILES CCCCC/C=C\C/C=C\CCCCCCCC(=O)OC*C(=O)N[C@@H](CO)[C@H](O)/C=C/CCCCCCCCCCCCC; synonyms N-(omega-linoleoyloxy-ultra-long chain fatty acyl)sphing-4E-enine; ChEBI 157662; reaction: a (9Z,12Z)-octadecadienoyl-containing triacyl-sn-glycerol + an N-(omega-hydroxy-ultra-long chain fatty acyl)-sphing-4-enine <=> Diacylglycerides + an N-(omega-(9Z,12Z-octadecadienoyloxy)-ultra-long chain fatty acyl)-sphing-4-enine (rxn55925)
an N-(omega-hydroxy-ultra-long chain fatty acyl)-sphing-4-enine (cpd39171): formula C20H39NO4R, charge 0; SMILES CCCCCCCCCCCCC/C=C/[C@@H](O)[C@H](CO)NC(=O)*CO; synonyms N-(omega-hydroxy-ultra-long chain fatty acyl)-sphing-4E-enine; ChEBI 157663; reaction: a (9Z,12Z)-octadecadienoyl-containing triacyl-sn-glycerol + an N-(omega-hydroxy-ultra-long chain fatty acyl)-sphing-4-enine <=> Diacylglycerides + an N-(omega-(9Z,12Z-octadecadienoyloxy)-ultra-long chain fatty acyl)-sphing-4-enine (rxn55925)
25-hydroxycholest-4,6-dien-3-one (cpd39172): formula C27H42O2, charge 0; SMILES C[C@H](CCCC(C)(C)O)[C@H]1CC[C@H]2[C@@H]3C=CC4=CC(=O)CC[C@]4(C)[C@H]3CC[C@]12C; InChIKey AZRATUGPUNWLEH-REEZCCHISA-N; ChEBI 157664; reaction: H2O + Sulfur-Acceptors + cholest-4,6-dien-3-one <=> 2 H+ + Donor-H2 + 25-hydroxycholest-4,6-dien-3-one (rxn56107)
cholest-4,6-dien-3-one (cpd39173): formula C27H42O, charge 0; SMILES CC(C)CCC[C@@H](C)[C@H]1CC[C@H]2[C@@H]3C=CC4=CC(=O)CC[C@]4(C)[C@H]3CC[C@]12C; InChIKey XIWMRKFKSRYSIJ-GYKMGIIDSA-N; ChEBI 157665; reaction: H2O + Sulfur-Acceptors + cholest-4,6-dien-3-one <=> 2 H+ + Donor-H2 + 25-hydroxycholest-4,6-dien-3-one (rxn56107)
butyl sulfate (cpd39175): formula C4H9O4S, charge -1; SMILES CCCCOS(=O)(=O)[O-]; InChIKey ZTHQBROSBNNGPU-UHFFFAOYSA-M; MetaCyc CPD-21771; ChEBI 157686; reaction: O2 + 2-Oxoglutarate + butyl sulfate => CO2 + Succinate + Sulfate + H+ + Butanal (rxn55930)
pentyl sulfate (cpd39176): formula C5H11O4S, charge -1; SMILES CCCCCOS(=O)(=O)[O-]; InChIKey ZIRHAFGGEBQZKX-UHFFFAOYSA-M; MetaCyc CPD-21773; ChEBI 157687; reaction: O2 + 2-Oxoglutarate + pentyl sulfate => CO2 + Succinate + Sulfate + H+ + pentanal (rxn55931)
hexyl sulfate (cpd39177): formula C6H13O4S, charge -1; SMILES CCCCCCOS(=O)(=O)[O-]; InChIKey IDUWTCGPAPTSFB-UHFFFAOYSA-M; synonyms hexylsulfate; MetaCyc CPD-21750; ChEBI 157688; reaction: O2 + 2-Oxoglutarate + hexyl sulfate => CO2 + Succinate + Sulfate + H+ + hexanal (rxn55932)